Pathway figure: TORrid affairs of viruses: effects of mammalian DNA viruses on the PI3K–Akt–mTOR signalling pathway
Paper: The TORrid affairs of viruses: effects of mammalian DNA viruses on the PI3K–Akt–mTOR signalling pathway. Nicholas J. Buchkovich, et al. Nat Rev Microbiol. ;6(4):266-275. PMC2597498, F2
Possible Homo sapiens genes, matched automatically to the figure's text: RICTOR, MTOR, RHEB, TSC2, EIF4E

Caption: The phosphatidylinositol 3′-kinase–Akt–mammalian target of rapamycin (PI3K–Akt–mTOR) pathway is shown. The points in the pathway that transmit the inhibitory effects of cellular stress signalling (hypoxia, energy deprivation, calcium homeostasis and amino acid deprivation) and drugs (5-amino-4-imidazolecarboxamide ribose (AICAR) and rapamycin) are indicated. The extension of the pathway downstream of mTORC1 shows the effects of mTORC1 on the eukaryotic initiation factor (eIF) 4F cap-binding complex, which initiates cap-dependent translation. 4E-BP, eIF4E binding protein; AMPK, AMP-activated kinase; Mnk1, mitogen-activated protein kinase-interacting kinase 1; mTORC1, mTOR complex 1; mTORC2, mTOR complex 2; PDK1, phosphoinositide-dependent protein kinase 1; PtdIns(3,4,5)P3, phosphatidylinositol-3,4,5-triphosphate; PtdIns(4,5)P2, phosphatidylinositol-4,5-bisphosphate; raptor, regulatory associated protein of TOR; rictor, rapamycin-insensitive companion of mTOR; S6, ribosomal protein S6; S6K, p70S6 kinase; S473, serine 473; T308, threonine 308; TSC, tuberous sclerosis complex.
